# Metenolone (INN)
KEGG drug D08193

Properties:
Formula: C20H30O2
Exact mass: 302.2246
Mol weight: 302.45

Efficacy:
Anabolic, Androgen receptor agonist

Targets:
NR3C4 (AR)

Class:
Hormonal agent
DG01590  Androgen receptor agonist
DG01605  Anabolic steroid

Classification:
Anatomical Therapeutic Chemical (ATC) classification > A ALIMENTARY TRACT AND METABOLISM > A14 ANABOLIC AGENTS FOR SYSTEMIC USE > A14A ANABOLIC STEROIDS > A14AA Androstan derivatives > A14AA04 Metenolone
Drug groups > Hormonal agent > DG01590  Androgen receptor agonist > DG01605  Anabolic steroid > DG00140  Metenolone
Target-based classification of drugs > Nuclear receptors > Estrogen like receptors > 3-Ketosteroid receptor > NR3C4 (AR)

Comment:
Androstan derivative
ATC code: A14AA04
Chemical structure group: DG00140
Product (DG00140): D01375<JP>

Cross-references:
CAS: 153-00-4
PubChem: 96024883
LigandBox: D08193
NIKKAJI: J11.393J
